MNXR103594: Alanine Transaminase

Reaction: 2-oxoglutarate + (2S)-2-aminobutanoate = 2-oxobutanoate + L-glutamate
Mass and charge balanced.
Compounds:
- 2-oxoglutarate (MNXM1368744; chebi:16810), C5H4O5, charge -2, SMILES O=C([O-])CCC(=O)C(=O)[O-]
- (2S)-2-aminobutanoate (MNXM17054; chebi:74359), C4H9NO2, charge 0, SMILES CC[C@H]([NH3+])C(=O)[O-]
- 2-oxobutanoate (MNXM159; chebi:16763), C4H5O3, charge -1, SMILES CCC(=O)C(=O)[O-]
- L-glutamate (MNXM741173; chebi:29985), C5H8NO4, charge -1, SMILES [NH3+][C@@H](CCC(=O)[O-])C(=O)[O-]
EC numbers: 2.6.1; 2.6.1.42 (branched-chain-amino-acid transaminase)

The same reaction in each source database:
- BiGG RE2034C (Alanine Transaminase): 2-Oxobutanoate + L-Glutamate = 2-Oxoglutarate + (S)-2-Aminobutanoate
- KEGG R10991 (2-aminobutanoate:2-oxoglutarate aminotransferase): (S)-2-Aminobutanoate + 2-Oxoglutarate <=> 2-Oxobutanoate + L-Glutamate
- MetaCyc RXN-20408: (S)-2-aminobutanoate + 2-oxoglutarate <=> L-glutamate + 2-oxobutanoate
- Rhea 70223: (2S)-2-aminobutanoate + 2-oxoglutarate = 2-oxobutanoate + L-glutamate
- VMH RE2034C: 2-Oxoglutarate + (S)-2-Aminobutanoate => 2-Oxobutanoate + L-glutamate
